Organism: Bos taurus
Source: CORUM
Cell line: retina
Purification: coimmunoprecipitation
Reference: PMID 8824312

Subunits (3):
- STX1A (syntaxin 1A): Syntaxin-1A
- VAMP2 (vesicle associated membrane protein 2): Vesicle-associated membrane protein 2
- SNAP25 (synaptosome associated protein 25): Synaptosomal-associated protein 25

Complex: SNARE complex (STX1A, SNAP25, VAMP2)
SNARE (N-ethylmaleimide-sensitive factor attachment protein receptor) complexes are responsible for membrane fusion in the secretory pathway.
Functions: vesicle fusion; synaptic vesicle transport; synaptic vesicle exocytosis
